MNXR104009: 13-cis-retinoyl glucuronide exchange

Reaction: all-trans-retinoyl-1-O-(beta-D-glucuronate) [side 1] = all-trans-retinoyl-1-O-(beta-D-glucuronate) [side 2]
Mass and charge balanced. Transport between compartments.

The same reaction in each source database:
- BiGG EX_13_cis_retnglc_e (13-cis-retinoyl glucuronide exchange): 13-cis-retinoyl glucuronide [model boundary] = 13-cis-retinoyl glucuronide [extracellular]
- BiGG EX_retnglc_e (Retinoyl glucuronide exchange): Retinoyl glucuronide [model boundary] = Retinoyl glucuronide [extracellular]
- BiGG RETNGLCt (Retinoyl glucuronide efflux): Retinoyl glucuronide [extracellular] = Retinoyl glucuronide [cytosol]
- BiGG RETNGLCt2 (Retinoyl glucuronide efflux (13-cis)): 13-cis-retinoyl glucuronide [extracellular] = 13-cis-retinoyl glucuronide [cytosol]
- BiGG RETNGLCt2r (Retinoyl glucuronide efflux (13-cis) from ER): 13-cis-retinoyl glucuronide [cytosol] = 13-cis-retinoyl glucuronide [endoplasmic reticulum]
- BiGG RETNGLCtr (Retinoyl glucuronide efflux from ER): Retinoyl glucuronide [cytosol] = Retinoyl glucuronide [endoplasmic reticulum]
- VMH RETNGLCt: retinoyl glucuronide [cytosol] => retinoyl glucuronide [extracellular]
- VMH RETNGLCt2: 13-cis-retinoyl glucuronide [cytosol] => 13-cis-retinoyl glucuronide [extracellular]
- VMH RETNGLCt2r: 13-cis-retinoyl glucuronide [endoplasmic reticulum] => 13-cis-retinoyl glucuronide [cytosol]
- VMH RETNGLCtr: retinoyl glucuronide [endoplasmic reticulum] => retinoyl glucuronide [cytosol]
